leinamycin biosynthesis

Organisms with evidence: Vibrio anguillarum serovar O1, Streptococcus pneumoniae, Staphylococcus aureus, Streptomyces sp. XZQH13, Bacillus subtilis subsp. subtilis str. 168, Bacillus spizizenii str. W23
Source: MetaCyc
The source copy stores no step order; order and directions below are inferred from shared metabolites.

Identifier: PWY-8343
Pathway class: Antibiotic Biosynthesis; Polyketide Biosynthesis
Expected taxonomic range: Streptomycineae

Reaction steps:
1. L-cysteine + a holo-[L-cysteinyl-carrier protein] + ATP => an L-cysteinyl-[L-cysteinyl-carrier protein] + AMP + diphosphate (EC 6.2.1.69; RXN-19464)
   enzyme: L-cysteine--[L-cysteinyl-carrier protein] ligase [Vibrio anguillarum serovar O1], encoded by angR (Q6W4T3)
2. ATP + S-adenosyl-L-methionine + a holo-[S-adenosyl-L-methionyl-carrier protein] => AMP + diphosphate + an S-adenosyl-L-methionine-[ S-adenosyl-L-methionyl-carrier protein] (EC 6.2.1.M38; RXN-22923)
   enzyme: S-adenosine-L-methionine-[S-adenosine-L-methionyl-carrier protein] ligase, gene not recorded
3. ATP + D-alanine + a holo [D-alanyl carrier protein] => a D-alanyl-[D-alanyl carrier protein] + AMP + diphosphate (EC 6.2.1.54; RXN-18014)
   enzyme: D-alanine--[D-alanyl carrier protein] ligase [Streptococcus pneumoniae], encoded by dltA (spr1982)
   enzyme: D-alanine--[D-alanyl carrier protein] ligase [Staphylococcus aureus], encoded by dltA (SAOUHSC_00869)
   enzyme: D-alanine--[D-alanyl carrier protein] ligase [Streptomyces sp. XZQH13], encoded by astC (A0A023J9T3)
   enzyme: D-alanine--[D-alanyl carrier protein] ligase [Bacillus subtilis], encoded by dltA (BSU38500); located in cytosol
   enzyme: D-alanine--[D-alanine carrier protein] ligase [Bacillus subtilis], encoded by dltA (E0TWR6)
4. an [acp] domain within a polyketide synthase + a D-alanyl-[D-alanyl carrier protein] + an L-cysteinyl-[L-cysteinyl-carrier protein] + an S-adenosyl-L-methionine-[ S-adenosyl-L-methionyl-carrier protein] + 6 malonyl-CoA + 4 NADPH + 6 H+ => leinamycin biosynthesis intermediate 1 + 6 coenzyme A + 6 CO2 + S-adenosyl-L-homocysteine + 4 H2O + 4 NADP+ + 3 [peptidyl-carrier protein] group (EC 2.3.1.-; RXN-22921)
   enzyme: leinamycin E1 polyketide synthase, gene not recorded
   follows step 1, 2, 10
5. (R)-methylmalonyl-CoA + a soluble holo-[acyl-carrier protein] + H+ => a propanoyl-[acp] + CO2 + coenzyme A (RXN-22924)
   enzyme: methylmalonyl-CoA:[acp] methylmalonyltransferase (decarboxylating), gene not recorded
   follows step 6
6. a propanoyl-[acp] + leinamycin biosynthesis intermediate 1 + H2O => leinamycin biosynthesis intermediate 2 + a soluble holo-[acyl-carrier protein] + H+ (RXN-22925)
   enzyme: propanoly-[acp]:leinamycin intermediate propanoyltransferase, gene not recorded
   follows step 4
7. leinamycin biosynthesis intermediate 2 => leinamycin biosynthesis intermediate 3 + H2O (RXN-22928)
   enzyme: hydratase, gene not recorded
8. S-sulfanyl-L-cysteine + leinamycin biosynthesis intermediate 3 => leinamycin biosynthesis intermediate 4 (RXN-22926)
   enzyme: L-thiocystein:LNM biosynthesis intermediate 3 transferase, gene not recorded
9. leinamycin biosynthesis intermediate 4 + H2O => leinamycin biosynthesis intermediate 5 + pyruvate + ammonium (EC 4.4.1.-; RXN-22927)
   enzyme: LNM biosynthesis intermediate 4 thiocysteine lyase, gene not recorded
10. leinamycin biosynthesis intermediate 5 => leinamycin E + an [acp] domain within a polyketide synthase (RXN-22916)
   enzyme: leinamycin thioesterase, gene not recorded
11. leinamycin E + oxygen + 2 reduced ferredoxin [iron-sulfur] cluster + 2 H+ => leinamycin Z2 + H2O + 2 oxidized ferredoxin [iron-sulfur] cluster (EC 1.14.15.-; RXN-22917)
   enzyme: leinamycin E1 8-hydroxylase, gene not recorded
12. leinamycin Z2 + an oxidized unknown electron carrier + H+ => 4'-deshydroxyleinamycin + a reduced unknown electron carrier (RXN-22919)
   no enzyme is linked to this step in the database
13. 4'-deshydroxyleinamycin + oxygen + 2 reduced ferredoxin [iron-sulfur] cluster + 2 H+ => leinamycin + H2O + 2 oxidized ferredoxin [iron-sulfur] cluster (EC 1.14.15.-; RXN-22918)
   enzyme: 4'-deshydroxyleinamycin 4'-hydroxylase, gene not recorded

Genes (3): angR, dltA, astC
